CMP phosphorylation (MetaCyc pathway; reactions matched in BKMS-react)

- uridine/cytidine kinase (EC 2.7.1.48) [Homo sapiens UCK1, UCK2, UCKL1; Mus musculus Uck1, Uck2, Uckl1; Saccharomyces cerevisiae S288C DAS2, URK1; Escherichia coli K-12 udk; Arabidopsis thaliana UKL1, UKL2, UKL3, UKL4, UKL5; Bacillus subtilis subsp. subtilis str. 168 udk]; UMP/CMP kinase (EC 2.7.4.14) [Homo sapiens CMPK2, CMPK1; Mus musculus Cmpk2, Cmpk1; Saccharomyces cerevisiae S288C URA6; Arabidopsis thaliana UMK1, UMK2, UMK3]; (d)CMP kinase (EC 2.7.4.25) [Escherichia coli K-12 cmk; Bacillus subtilis subsp. subtilis str. 168 cmk]; adenylate kinase (EC 2.7.4.3) [Homo sapiens AK1, AK2, AK5, AK6, AK7, AK8; Mus musculus Ak1, Ak2, Ak5, Ak6, Ak7, Ak8; Saccharomyces cerevisiae S288C ADK1, FAP7; Escherichia coli K-12 adk; Arabidopsis thaliana ADK, At5g47840, ADK2, ADK1, At5g35170, At2g39270, AAK6, At3g01820; Bacillus subtilis subsp. subtilis str. 168 adk]; nucleoside-phosphate kinase (EC 2.7.4.4) [Homo sapiens AK1, AK4, AK9; Mus musculus Ak1, Ak4, Ak9]; guanylate kinase (EC 2.7.4.8) [Homo sapiens GUK1; Mus musculus Guk1; Saccharomyces cerevisiae S288C GUK1; Escherichia coli K-12 gmk; Arabidopsis thaliana GK-1, GK-2, GK3; Bacillus subtilis subsp. subtilis str. 168 gmk]: ATP + CMP = ADP + CDP
   note: natural substrates
   ids: KEGG R00512; MetaCyc RXN-11832; SABIO-RK 83; BRENDA BS359742
- adenylate kinase (EC 2.7.4.3) [Homo sapiens AK1, AK2, AK5, AK6, AK7, AK8; Mus musculus Ak1, Ak2, Ak5, Ak6, Ak7, Ak8; Saccharomyces cerevisiae S288C ADK1, FAP7; Escherichia coli K-12 adk; Arabidopsis thaliana ADK, At5g47840, ADK2, ADK1, At5g35170, At2g39270, AAK6, At3g01820; Bacillus subtilis subsp. subtilis str. 168 adk]; nucleoside-diphosphate kinase (EC 2.7.4.6) [Homo sapiens CMPK2, AK1, AK4, AK5, AK7, AK8, AK9, CMPK1, NME6, NME1, NME2, NME3; Mus musculus Cmpk2, Ak1, Ak4, Ak5, Ak7, Ak8, Ak9, Cmpk1, Nme6, Nme1, Nme2, Nme3; Saccharomyces cerevisiae S288C YNK1; Escherichia coli K-12 ndk; Arabidopsis thaliana NDK1, NDPK2, NDPK3, NDK4, At1g17410; Bacillus subtilis subsp. subtilis str. 168 ndk]: ATP + CDP = ADP + CTP
   note: natural substrates
   ids: KEGG R00570; MetaCyc CDPKIN-RXN; SABIO-RK 208; BRENDA BS358244
Gene names in square brackets are Swiss-Prot proteins with that EC number.